Ifi47: innate immunity interactions
Curated in InnateDB. Organism: Mus musculus.

Irf1 physically interacts with Ifi47 (physical interaction; Ifi47 dna). electrophoretic mobility supershift assay, fibroblast, PMID 8972906
Irf2 physically interacts with Ifi47 (physical interaction; Ifi47 dna). electrophoretic mobility supershift assay, fibroblast, PMID 8972906
Stat2 interacts with Ifi47 (physical association; Stat2 dna, Ifi47 dna). chromatin immunoprecipitation assay, monocyte, bone marrow, PMID 21343618